MNXR201673: reaction in the MetaNetX namespace

Reaction: L-histidyl-[protein] (MNXM1091306) + NAD(+) (MNXM8) = N(tele)-(ADP-D-ribosyl)-L-histidyl-[protein] (MNXM1563372) + nicotinamide (MNXM216)
Not balanced or not checked.
Compounds:
- L-histidyl-[protein] (MNXM1091306; rheaG:9745)
- NAD(+) (MNXM8; chebi:57540), C21H26N7O14P2, charge -1, SMILES NC(=O)C1=CC=C[N+]([C@@H]2O[C@H](COP(=O)([O-])OP(=O)([O-])OC[C@H]3O[C@@H](N4C=NC5=C4N=CN=C5N)[C@H](O)[C@@H]3O)[C@@H](O)[C@H]2O)=C1
- N(tele)-(ADP-D-ribosyl)-L-histidyl-[protein] (MNXM1563372; rheaG:18085)
- nicotinamide (MNXM216; chebi:17154), C6H6N2O, charge 0, SMILES NC(=O)C1=CC=CN=C1

The same reaction in each source database:
- Rhea 72071: L-histidyl-[protein] + NAD(+) = N(tele)-(ADP-D-ribosyl)-L-histidyl-[protein] + nicotinamide + H(+)
